Automatic matches of the figure's words to Homo sapiens gene names (unchecked): ATF6, XBP1, EIF2A, ATF4

Caption: Simplified diagram of the unfolded protein response.
Paper: Influenza A Viral Replication Is Blocked by Inhibition of the Inositol-requiring Enzyme 1 (IRE1) Stress Pathway. Ihab H. Hassan, et al. J Biol Chem. 2012 Feb 10;287(7):4679-4689. PMC3281634, F1
Pathway figure: Simplified diagram of the unfolded protein response
